N-caproylsphingosine
Homo sapiens, Comparative Toxicogenomics Database, MeSH C101954

N-caproylsphingosine results in increased expression of protein:
- BAX, CDKN1A (PMID 25195822)
- GDF15 (PMID 15459768)
- PROM1 (PMID 30421542)

N-caproylsphingosine results in increased expression of mRNA:
- GDF15 (PMID 15459768)
- ICAM1 (PMID 12952965)
- PROM1 (PMID 30421542)
- UGCG (PMID 18245173)

N-caproylsphingosine results in decreased expression of protein:
- MYC, ODC1 (PMID 17521618)

N-caproylsphingosine results in increased activity of protein:
- CASP3 (PMID 10811113)

N-caproylsphingosine results in increased expression of protein modified form:
- CASP7 (PMID 25195822)

N-caproylsphingosine affects the localization of protein:
- CYCS (PMID 12952965)

N-caproylsphingosine results in increased activity of promoter:
- FASLG (PMID 10811113)

N-caproylsphingosine results in decreased activity of protein:
- ODC1 (PMID 17521618)

N-caproylsphingosine results in increased phosphorylation of protein:
- TP53 (PMID 25195822)

Interactions in context:
- ABCB1 protein results in decreased susceptibility to N-caproylsphingosine (PMID 21436125)
- valspodar inhibits the reaction [ABCB1 protein results in decreased susceptibility to N-caproylsphingosine] (PMID 21436125)
- calyculin A inhibits the reaction [N-caproylsphingosine results in increased expression of BAX protein] (PMID 25195822)
- SRSF1 protein promotes the reaction [N-caproylsphingosine results in increased expression of BAX protein] (PMID 25195822)
- N-caproylsphingosine promotes the reaction [CASP3 protein results in increased cleavage of PARP1 protein] (PMID 10811113)
- [S-Nitroso-N-Acetylpenicillamine results in increased abundance of Nitric Oxide] inhibits the reaction [N-caproylsphingosine promotes the reaction [CASP3 protein results in increased cleavage of PARP1 protein]] (PMID 10811113)
- [S-Nitroso-N-Acetylpenicillamine results in increased abundance of Nitric Oxide] inhibits the reaction [N-caproylsphingosine results in increased activity of CASP3 protein] (PMID 10811113)
- calyculin A inhibits the reaction [N-caproylsphingosine results in increased expression of CDKN1A protein] (PMID 25195822)
- SRSF1 protein promotes the reaction [N-caproylsphingosine results in increased expression of CDKN1A protein] (PMID 25195822)
- [linsidomine results in increased abundance of Nitric Oxide] inhibits the reaction [N-caproylsphingosine results in increased activity of FASLG promoter] (PMID 10811113)
- [S-Nitrosoglutathione results in increased abundance of Nitric Oxide] inhibits the reaction [N-caproylsphingosine results in increased activity of FASLG promoter] (PMID 10811113)
- [S-Nitroso-N-Acetylpenicillamine results in increased abundance of Nitric Oxide] inhibits the reaction [N-caproylsphingosine results in increased activity of FASLG promoter] (PMID 10811113)
- [spermine nitric oxide complex results in increased abundance of Nitric Oxide] inhibits the reaction [N-caproylsphingosine results in increased activity of FASLG promoter] (PMID 10811113)
- Antimycin A inhibits the reaction [N-caproylsphingosine results in increased expression of ICAM1 mRNA] (PMID 12952965)
- Bongkrekic Acid inhibits the reaction [N-caproylsphingosine results in increased expression of ICAM1 mRNA] (PMID 12952965)
- carboxyatractyloside inhibits the reaction [N-caproylsphingosine results in increased expression of ICAM1 mRNA] (PMID 12952965)
- Rotenone inhibits the reaction [N-caproylsphingosine results in increased expression of ICAM1 mRNA] (PMID 12952965)
- Thenoyltrifluoroacetone inhibits the reaction [N-caproylsphingosine results in increased expression of ICAM1 mRNA] (PMID 12952965)
- N-caproylsphingosine affects the reaction [Melatonin results in decreased expression of PROM1 protein] (PMID 30421542)
- N-caproylsphingosine inhibits the reaction [Melatonin results in decreased expression of PROM1 mRNA] (PMID 30421542)
- SRSF1 protein promotes the reaction [N-caproylsphingosine affects the splicing of and results in increased expression of TP53 mRNA] (PMID 25195822)
- SRSF1 protein promotes the reaction [N-caproylsphingosine results in increased expression of TP53 protein modified form] (PMID 25195822)
- SRSF1 protein results in increased susceptibility to N-caproylsphingosine (PMID 25195822)
- calyculin A inhibits the reaction [N-caproylsphingosine affects the splicing of and results in increased expression of TP53 mRNA] (PMID 25195822)
- calyculin A inhibits the reaction [N-caproylsphingosine results in increased expression of TP53 protein modified form] (PMID 25195822)
- N-caproylsphingosine affects the splicing of and results in increased expression of TP53 mRNA (PMID 25195822)
- [N-caproylsphingosine results in increased expression of UGCG mRNA] which results in decreased susceptibility to Doxorubicin (PMID 18245173)

Effects on cell and tissue processes:
- N-caproylsphingosine results in increased apoptotic DNA fragmentation, in Jurkat Cells (PMID 10811113)
- [S-Nitroso-N-Acetylpenicillamine results in increased abundance of Nitric Oxide] inhibits the reaction [N-caproylsphingosine results in increased apoptotic DNA fragmentation], in Jurkat Cells (PMID 10811113)
- CD40LG protein inhibits the reaction [N-caproylsphingosine results in increased apoptotic process], in Breast, Cell Line, Tumor (PMID 16545138)
- CD40LG protein inhibits the reaction [N-caproylsphingosine results in increased apoptotic process], in Blood, Cell Line, Tumor (PMID 16545138)
- N-caproylsphingosine results in increased apoptotic process, in Jurkat Cells (PMID 10811113)
- N-caproylsphingosine results in increased apoptotic process, in Breast, Cell Line, Tumor (PMID 16545138)
- N-caproylsphingosine results in increased apoptotic process, in Blood, Cell Line, Tumor (PMID 16545138)
- [S-Nitroso-N-Acetylpenicillamine results in increased abundance of Nitric Oxide] inhibits the reaction [N-caproylsphingosine results in increased apoptotic process], in Jurkat Cells (PMID 10811113)
- CD40LG protein inhibits the reaction [N-caproylsphingosine results in decreased cell population proliferation], in Breast, Cell Line, Tumor (PMID 16545138)
- CD40LG protein inhibits the reaction [N-caproylsphingosine results in decreased cell population proliferation], in Blood, Cell Line, Tumor (PMID 16545138)
- N-caproylsphingosine results in decreased cell population proliferation, in Breast, Cell Line, Tumor (PMID 16545138)
- N-caproylsphingosine results in decreased cell population proliferation, in Blood, Cell Line, Tumor (PMID 16545138)
- N-caproylsphingosine results in increased positive regulation of apoptotic process, in Ovary, Cell Line, Tumor (PMID 25195822)
- calyculin A inhibits the reaction [N-caproylsphingosine results in increased positive regulation of phosphoprotein phosphatase activity], in Ovary, Cell Line, Tumor (PMID 25195822)
- N-caproylsphingosine inhibits the reaction [Melatonin results in decreased stem cell fate specification], in A549 Cells (PMID 30421542)
